C1x-C2b:*-*:C1x+C1z-C1b+C2c; C1z-C2c:C2y-*:C1a+C1a+C1x-C1a+C1a+C2b; C2y-C2b:C1z-*:C1b+C2y-C1b+C2c
KEGG reaction class RC01964 (atom-type changes at the reaction centre, the different atoms and the matched atoms)

Substrate-product pairs:
beta-Zeacarotene / 7,8-Dihydro-beta-carotene

Reactions:
beta-Zeacarotene <=> 7,8-Dihydro-beta-carotene (R07856)

Pathways:
Carotenoid biosynthesis (rn00906)

Orthologs:
lycopene beta-cyclase [EC:5.5.1.19] (K06443)
